PER1, Per1p (Saccharomyces cerevisiae S288c)

Lipid-related gene in the LIPID MAPS Proteome Database (LMP006873). Gene ID 850411. UniProt P25625.

Synonyms: COS16
Alternate names: Per1p
Function: Involved in the lipid remodeling steps of GPI-anchor maturation. Lipid remodeling steps consist in the generation of 2 saturated fatty chains at the sn-2 position of GPI-anchors proteins. Required for phospholipase A2 activity that removes an acyl-chain at the sn-2 position of GPI-anchors during the remodeling of GPI. Required for efficient transport of GPI-anchor proteins. {ECO:0000269 PubMed:17021251}.
Similarity: Belongs to the PGAP3/PER1 family. {ECO:0000305}.
Subcellular Location: Endoplasmic reticulum membrane {ECO:0000269 PubMed:14562095, ECO:0000269 PubMed:17021251}; Multi- pass membrane protein {ECO:0000269 PubMed:14562095, ECO:0000269 PubMed:17021251}.
GO process: cellular manganese ion homeostasis (IMP); GPI anchor biosynthetic process (IMP)
GO component: endoplasmic reticulum (IDA); fungal-type vacuole membrane (IDA); integral component of membrane (IEA)
Domains: Per1-like